Caption: Overview of herbicide modes of action (MOAs) and target metabolic pathways. Several commonly used herbicides based on their modes of action and specific targets within plant metabolism are highlighted. Each section represents a different class of herbicides, emphasizing the chemical structure of typical compounds and their respective action sites. The key indicates how these herbicides disrupt essential physiological processes, for example, glutamine synthetase inhibition by glufosinate, EPSPS inhibition by glyphosate, and interference with pathways involved in nitrogen assimilation, amino acid synthesis, and cell division
Paper: Evolution and Future Directions in Herbicide-Resistant Crop Development and Weed Management. Xiaodong Hou, et al. Rice (N Y). 2025;18(NA). PMC12748463, F2
Pathway figure: Herbicide modes of action (MOAs) and target metabolic pathways
